Pathway: N(7)-methylguanine-tRNA biosynthesis
Organism: Novosphingobium aromaticivorans (strain ATCC 700278 / DSM 12444 / CCUG 56034 / CIP 105152 / NBRC 16084 / F199)

Class: tRNA modification

Member: tRNA (guanine-N(7)-)-methyltransferase, gene trmB (Saro_0305), UniProt Q2GBM0, EC 2.1.1.33
  guanosine(46) in tRNA + S-adenosyl-L-methionine = N(7)-methylguanosine(46) in tRNA + S-adenosyl-L-homocysteine [RHEA:42708]
  Function: Catalyzes the formation of N(7)-methylguanine at position 46 (m7G46) in tRNA.
  Evidence for the pathway: by sequence model
